One subsystem of Curated model of A. baumannii AYE (BioModels MODEL2406250007), a genome-scale metabolic model of Acinetobacter baumannii AYE: 1 reaction.

1. Ethanolamine transport inout via proton symport
   Ethanolamine [extracellular space] + H+ [extracellular space] → Ethanolamine [cytosol] + H+ [cytosol]

Subsystem: ETHA transport